Curated chemical-gene interactions, Comparative Toxicogenomics Database
Organism: Homo sapiens

The compound results in decreased expression of mRNA:
- HTRA1 (PMID 36861143)

Interactions in context:
- Arsenic promotes the reaction [the compound results in decreased expression of HTRA1 mRNA] (PMID 36861143)

Compound: 4-(5-(cyclopropylcarbamoyl)-2-methylphenylamino)-5-methyl-N-propylpyrrolo(1,2-f)(1,2,4)triazine-6-carboxamide (MeSH C552704)
